Decreased, intracellular chloride leads to Activated, membrane depolarization
Key event relationship 1554, AOP-Wiki
Upstream event: Decreased, intracellular chloride
Downstream event: Activated, membrane depolarization

Part of:
- presynaptic neuron 2 repression to epilepsy (AOP 231)